TMEM245 (Homo sapiens): relations recorded in Comparative Toxicogenomics Database
This database curates links between chemicals and genes. Its gene-to-gene pairs are inferred by rule, often only because both genes are linked to the same chemical, so the cited papers may not show a direct effect.

TMEM245 has its expression controlled by INS [PMID 28628672].
TMEM245 is affected by 3-isobutyl-1-methyl-7H-xanthine [PMID 28628672]; Arsenic Trioxide [PMID 22521957]; FR900359 [PMID 37730182]; all-trans-retinoic acid [PMID 23724009]; benzo[a]pyrene [PMID 27901495]; benzo[a]pyrene diol epoxide I [PMID 19150397, 20018196]; bisphenol A [PMID 28628672]; cadmium dichloride [PMID 26472689]; caffeine [PMID 35688186]; copper(II) sulfate [PMID 19549813]; coumarin [PMID 35688186]; cyclosporin A [PMID 25562108]; dexamethasone [PMID 28628672]; doxorubicin [PMID 29385562]; indometacin [PMID 28628672]; menadione [PMID 20044591]; paracetamol [PMID 22230336]; sunitinib [PMID 31533062]; testosterone [PMID 33359661]; valproic acid [PMID 25979313, 29154799].